Relations of Homo sapiens KDM5A in Comparative Toxicogenomics Database, through Pathway Commons
This database curates links between chemicals and genes. Its gene-to-gene pairs are inferred by rule, often only because both genes are linked to the same chemical, so the cited papers may not show a direct effect.

KDM5A has its state changed by ALB [PMID 17618427, 32234357]; CYP1A2 [PMID 32234357]; CYP2C9 [PMID 32234357]; ESR1 [PMID 27273787, 32234357]; MED25 [PMID 27273787, 32234357].
KDM5A is affected by 2-palmitoylglycerol [PMID 37199045]; 5-fluorouracil [PMID 16557594]; CGP 52608 [PMID 28238834]; Enterolactone [PMID 19167446]; FR900359 [PMID 37730182]; N(alpha)-methyl-L-tryptophan [PMID 31054353]; Resveratrol [PMID 19167446, 23557933]; aconitine [PMID 32234357]; aflatoxin B1 [PMID 27153756]; all-trans-retinoic acid [PMID 22906706, 33167477]; atrazine [PMID 22378314]; benzo[a]pyrene diol epoxide I [PMID 19150397, 26238291]; benzo[e]pyrene [PMID 30157460]; cadmium atom [PMID 35301059]; cobalt dichloride [PMID 19376846, 24386269]; copper(II) sulfate [PMID 19549813]; coumestrol [PMID 19167446]; cyclosporin A [PMID 25562108]; daidzein [PMID 27424125]; daidzein 7-O-beta-D-glucoside [PMID 27424125]; disodium selenite [PMID 16705456, 18175754]; ethanol [PMID 35149083]; fulvestrant [PMID 31601247]; genistein [PMID 27424125]; genistein 7-O-beta-D-glucoside [PMID 27424125].
KDM5A is affected by glycitein [PMID 27424125]; glycitin [PMID 27424125]; hydrogen peroxide [PMID 20044591]; leflunomide [PMID 28988120]; methapyrilene [PMID 30157460]; methyl methanesulfonate [PMID 23649840]; methylmercury chloride [PMID 28001369]; permethrin [PMID 37047231]; picoxystrobin [PMID 33512557]; potassium dichromate [PMID 11678601]; rotenone [PMID 33512557]; sodium arsenite [PMID 29148585]; sunitinib [PMID 31533062]; tamoxifen [PMID 15590111]; testosterone enanthate [PMID 17440010]; urethane [PMID 28818685]; valproic acid [PMID 23179753, 27188386, 29427782].
KDM5A is in a complex with NOTCH1; RORA.